MNXR112618: R09181

Reaction: 1-Pyrenylsulfate = 1-Hydroxypyrene
Not balanced or not checked.
Compounds:
- 1-Pyrenylsulfate (MNXM13945; chebi:81620), C16H10O4S, charge 0, SMILES O=S(=O)(O)OC1=CC=C2C=CC3=CC=CC4=C3C2=C1C=C4
- 1-Hydroxypyrene (MNXM738751; chebi:34093), C16H10O, charge 0, SMILES OC1=CC=C2C=CC3=CC=CC4=C3C2=C1C=C4
EC numbers: 2.8.2.-

The same reaction in each source database:
- KEGG R09181: 1-Hydroxypyrene <=> 1-Pyrenylsulfate
- ModelSEED rxn16043 (R09181): 1-Hydroxypyrene = 1-Pyrenylsulfate
